Pathway: CTP biosynthesis via de novo pathway
Organism: Staphylococcus aureus (strain NCTC 8325 / PS 47)

Class: Pyrimidine metabolism

Sub-pathway: UDP from UMP (UMPK route)
Step 1 of 1: Uridylate kinase, gene pyrH (SAOUHSC_01235), UniProt Q2FZ22, EC 2.7.4.22
  UMP + ATP = UDP + ADP [RHEA:24400]
  Regulation: Allosterically activated by GTP. Probably inhibited by UTP.
  Location: Cytoplasm

Sub-pathway: CTP from UDP
Step 2 of 2: CTP synthase, gene pyrG (SAOUHSC_02368), UniProt Q2FWD1, EC 6.3.4.2
  UTP + L-glutamine + ATP + H2O = CTP + L-glutamate + ADP + phosphate + 2 H(+) [RHEA:26426]
  L-glutamine + H2O = L-glutamate + NH4(+) [RHEA:15889]
  UTP + NH4(+) + ATP = CTP + ADP + phosphate + 2 H(+) [RHEA:16597]
  Regulation: Allosterically activated by GTP, when glutamine is the substrate; GTP has no effect on the reaction when ammonia is the substrate. The allosteric effector GTP functions by stabilizing the protein conformation that binds the tetrahedral intermediate(s) formed during glutamine hydrolysis. Inhibited by the product CTP, via allosteric rather than competitive inhibition.
  Evidence for the pathway: by sequence model
